Network Modeling of MDM2 Inhibitor-Oxaliplatin Combination Reveals Biological Synergy in wt-p53 solid tumors
Network Modeling of MDM2 Inhibitor-Oxaliplatin Combination Reveals Biological Synergy in wt-p53 solid tumors. Asfar S. Azmi, et al. Oncotarget. 2011 May;2(5):378-392. PMC3248191

[A] Ingenuity pathway analysis of primary events mediated by MI-219 single agent treatment at 16 hrs showing activation of NF-κB central hub. [B] Analysis of MI-219 single agent treatment mediated secondary events at 32 hrs showing de-regulated signaling and activation of secondary hub EGR1. Analysis presented in A and B are that of three biological replicates…

Text mining of the figure suggests these Homo sapiens genes: CXCL1, CXCL5, KRT18, FGF19, MAP3K8, FABP5, TNFAIP2, NFKBIZ, HMOX1
